FRS3: pathway-derived functional interactions
Reactome functional interaction network. Organism: Homo sapiens.

FRS3 acts on [activation, catalysis] HRAS, KRAS, NRAS.
FRS3 acts on [activation] RAP1A, RAP1B.
FRS3 is functionally linked, without direction, to [same complex, shared input] BDNF, CRK, CRKL, FGF1, FGF10, FGF16, FGF17, FGF18, FGF19, FGF2, FGF20, FGF22, FGF23, FGF3, FGF4, FGF5, FGF6, FGF7, FGF8, FGF9, FGFR1, FGFR2, FGFR3, FGFR4, GAB2, GRB2, KL, KLB, NPM1, NTF4, NTRK2, PTPN11, RAPGEF1, RND1, RND2, SOS1.
FRS3 is functionally linked, without direction, to [shared input] SHC1.